iEcDH1_1363: Membrane Lipid Metabolism
Organism: Escherichia coli DH1
52 reactions and 15 genes.
The model file names no subsystems; reactions are grouped by the subsystem or pathway that their identifiers have in BiGG, VMH, KEGG or MetaCyc, so a group may be only a fragment of its pathway.

1. Acyl-CoA dehydrogenase (butanoyl-CoA) (ACOAD1f), EC 1.3.99.3, 1.3.8.1, 1.3.99.-, 1.3.3.6, 1.3.8.7
   Butanoyl-CoA + FAD <-> Crotonoyl-CoA + FADH2  (cytosol)
   Genes: EcDH1_3386

2. 3-hydroxyacyl-CoA dehydratase (3-hydroxybutanoyl-CoA) (ECOAH1), EC 4.2.1.150, 4.2.1.17, 4.2.1.55
   (S)-3-Hydroxybutanoyl-CoA <-> Crotonoyl-CoA + H2O  (cytosol)
   Genes: EcDH1_4135 or EcDH1_1316

3. Acyl-CoA dehydrogenase (hexanoyl-CoA) (ACOAD2f), EC 1.3.99.3
   FAD + Hexanoyl-CoA (n-C6:0CoA) <-> FADH2 + Trans-Hex-2-enoyl-CoA  (cytosol)
   Genes: EcDH1_3386

4. 3-hydroxyacyl-CoA dehydratase (3-hydroxyhexanoyl-CoA) (ECOAH2), EC 4.2.1.17, 4.2.1.74
   (S)-3-Hydroxyhexanoyl-CoA <-> H2O + Trans-Hex-2-enoyl-CoA  (cytosol)
   Genes: EcDH1_4135 or EcDH1_1316

5. Acyl-CoA dehydrogenase (octanoyl-CoA) (ACOAD3f), EC 1.3.99.3, 1.3.99.-, 1.3.3.6, 1.3.8.8, 1.3.8.7
   FAD + Octanoyl-CoA (n-C8:0CoA) <-> FADH2 + Trans-Oct-2-enoyl-CoA  (cytosol)
   Genes: EcDH1_3386

6. 3-hydroxyacyl-CoA dehydratase (3-hydroxyoctanoyl-CoA) (ECOAH3), EC 4.2.1.17, 4.2.1.74
   (S)-3-Hydroxyoctanoyl-CoA <-> H2O + Trans-Oct-2-enoyl-CoA  (cytosol)
   Genes: EcDH1_4135 or EcDH1_1316

7. Acyl-CoA dehydrogenase (decanoyl-CoA) (ACOAD4f), EC 1.3.99.3
   Decanoyl-CoA (n-C10:0CoA) + FAD <-> Trans-Dec-2-enoyl-CoA + FADH2  (cytosol)
   Genes: EcDH1_3386

8. 3-hydroxyacyl-CoA dehydratase (3-hydroxydecanoyl-CoA) (ECOAH4), EC 4.2.1.17, 4.2.1.74
   (S)-3-Hydroxydecanoyl-CoA <-> Trans-Dec-2-enoyl-CoA + H2O  (cytosol)
   Genes: EcDH1_4135 or EcDH1_1316

9. Acyl-CoA dehydrogenase (dodecanoyl-CoA) (ACOAD5f), EC 1.3.99.3, 1.3.99.-, 1.3.3.6, 1.3.8.8, 1.3.8.7
   Dodecanoyl-CoA (n-C12:0CoA) + FAD <-> Trans-Dodec-2-enoyl-CoA + FADH2  (cytosol)
   Genes: EcDH1_3386

10. 3-hydroxyacyl-CoA dehydratase (3-hydroxydodecanoyl-CoA) (ECOAH5), EC 4.2.1.17, 4.2.1.74
   (S)-3-Hydroxydodecanoyl-CoA <-> Trans-Dodec-2-enoyl-CoA + H2O  (cytosol)
   Genes: EcDH1_4135 or EcDH1_1316

11. Acyl-CoA dehydrogenase (tetradecanoyl-CoA) (ACOAD6f), EC 1.3.99.3, 1.3.8.9, 1.3.99.-, 1.3.3.6, 1.3.8.8, 1.3.8.7
   FAD + Tetradecanoyl-CoA (n-C14:0CoA) <-> FADH2 + Trans-Tetradec-2-enoyl-CoA  (cytosol)
   Genes: EcDH1_3386

12. 3-cis-2-trans-enoyl-CoA isomerase (CTECOAI6_copy1), EC 5.3.3.8
   Tetradecenoyl-CoA (n-C14:1CoA) <-> Trans-Tetradec-2-enoyl-CoA  (cytosol)
   Genes: EcDH1_4135

13. 3-hydroxyacyl-CoA dehydratase (3-hydroxytetradecanoyl-CoA) (ECOAH6), EC 4.2.1.17, 4.2.1.74
   (S)-3-Hydroxytetradecanoyl-CoA <-> H2O + Trans-Tetradec-2-enoyl-CoA  (cytosol)
   Genes: EcDH1_4135 or EcDH1_1316

14. Acyl-CoA dehydrogenase (octadecanoyl-CoA) (ACOAD8f)
   FAD + Stearoyl-CoA (n-C18:0CoA) <-> FADH2 + Trans-Octadec-2-enoyl-CoA  (cytosol)
   Genes: EcDH1_3386

15. 3-cis-2-trans-enoyl-CoA isomerase (CTECOAI8_copy1), EC 5.3.3.8
   Octadecenoyl-CoA (n-C18:1CoA) <-> Trans-Octadec-2-enoyl-CoA  (cytosol)
   Genes: EcDH1_4135

16. 3-hydroxyacyl-CoA dehydratase (3-hydroxyoctadecanoyl-CoA) (ECOAH8), EC 4.2.1.134, 4.2.1.17
   (S)-3-Hydroxyoctadecanoyl-CoA <-> H2O + Trans-Octadec-2-enoyl-CoA  (cytosol)
   Genes: EcDH1_4135 or EcDH1_1316

17. 3-cis-2-trans-enoyl-CoA isomerase (CTECOAI7_copy1), EC 5.3.3.8
   Hexadecenoyl-CoA (n-C16:1CoA) <-> Trans-Hexadec-2-enoyl-CoA  (cytosol)
   Genes: EcDH1_4135

18. Acyl-CoA dehydrogenase (hexadecanoyl-CoA) (ACOAD7f), EC 1.3.99.3, 1.3.8.9, 1.3.99.-, 1.3.3.6, 1.3.8.8, 1.3.8.7
   FAD + Palmitoyl-CoA (n-C16:0CoA) <-> FADH2 + Trans-Hexadec-2-enoyl-CoA  (cytosol)
   Genes: EcDH1_3386

19. 3-hydroxyacyl-CoA dehydratase (3-hydroxyhexadecanoyl-CoA) (ECOAH7), EC 4.2.1.17, 4.2.1.74
   (S)-3-Hydroxyhexadecanoyl-CoA <-> H2O + Trans-Hexadec-2-enoyl-CoA  (cytosol)
   Genes: EcDH1_4135 or EcDH1_1316

20. 3-cis-2-trans-enoyl-CoA isomerase (CTECOAI8_copy2), EC 5.3.3.8
   Octadecenoyl-CoA (n-C18:1CoA) -> Trans-Octadec-2-enoyl-CoA  (cytosol)
   Genes: EcDH1_4135

21. 3-cis-2-trans-enoyl-CoA isomerase (CTECOAI7_copy2), EC 5.3.3.8
   Hexadecenoyl-CoA (n-C16:1CoA) -> Trans-Hexadec-2-enoyl-CoA  (cytosol)
   Genes: EcDH1_4135

22. 3-cis-2-trans-enoyl-CoA isomerase (CTECOAI6_copy2), EC 5.3.3.8
   Tetradecenoyl-CoA (n-C14:1CoA) -> Trans-Tetradec-2-enoyl-CoA  (cytosol)
   Genes: EcDH1_4135

23. Acetyl-CoA C-acetyltransferase (ACACT1r), EC 2.3.1.9
   2 Acetyl-CoA <-> Acetoacetyl-CoA + CoA  (cytosol)
   Genes: EcDH1_1434 or EcDH1_1315 or EcDH1_4136

24. 3-hydroxyacyl-CoA dehydrogenase (acetoacetyl-CoA) (HACD1), EC 1.1.1.35
   Acetoacetyl-CoA + H+ + NADH <-> (S)-3-Hydroxybutanoyl-CoA + NAD+  (cytosol)
   Genes: EcDH1_4135 or EcDH1_1316

25. 3-hydroxyacyl-CoA dehydrogenase (acetoacetyl-CoA) (HACD1i), EC 1.1.1.35
   (S)-3-Hydroxybutanoyl-CoA + NAD+ -> Acetoacetyl-CoA + H+ + NADH  (cytosol)
   Genes: EcDH1_4135 or EcDH1_1316

26. Acetyl-CoA C-acyltransferase (butanoyl-CoA) (r) (ACACT2r), EC 2.3.1.9, 2.3.1.16
   Acetyl-CoA + Butanoyl-CoA <-> 3-Oxohexanoyl-CoA + CoA  (cytosol)
   Genes: EcDH1_1315 or EcDH1_4136

27. 3-hydroxyacyl-CoA dehydrogenase (3-oxohexanoyl-CoA) (HACD2), EC 1.1.1.35, 1.1.1.211
   3-Oxohexanoyl-CoA + H+ + NADH <-> (S)-3-Hydroxyhexanoyl-CoA + NAD+  (cytosol)
   Genes: EcDH1_4135 or EcDH1_1316

28. 3-hydroxyacyl-CoA dehydrogenase (3-oxohexanoyl-CoA) (HACD2i), EC 1.1.1.35, 1.1.1.211
   (S)-3-Hydroxyhexanoyl-CoA + NAD+ -> 3-Oxohexanoyl-CoA + H+ + NADH  (cytosol)
   Genes: EcDH1_4135 or EcDH1_1316

29. Acetyl-CoA C-acyltransferase (hexanoyl-CoA) (r) (ACACT3r), EC 2.3.1.9
   Acetyl-CoA + Hexanoyl-CoA (n-C6:0CoA) <-> 3-Oxooctanoyl-CoA + CoA  (cytosol)
   Genes: EcDH1_1315 or EcDH1_4136

30. 3-hydroxyacyl-CoA dehydrogenase (3-oxooctanoyl-CoA) (HACD3), EC 1.1.1.35, 1.1.1.211
   3-Oxooctanoyl-CoA + H+ + NADH <-> (S)-3-Hydroxyoctanoyl-CoA + NAD+  (cytosol)
   Genes: EcDH1_4135 or EcDH1_1316

31. 3-hydroxyacyl-CoA dehydrogenase (3-oxooctanoyl-CoA) (HACD3i), EC 1.1.1.35, 1.1.1.211
   (S)-3-Hydroxyoctanoyl-CoA + NAD+ -> 3-Oxooctanoyl-CoA + H+ + NADH  (cytosol)
   Genes: EcDH1_1316 or EcDH1_4135

32. Acetyl-CoA C-acyltransferase (octanoyl-CoA) (r) (ACACT4r), EC 2.3.1.9, 2.3.1.16
   Acetyl-CoA + Octanoyl-CoA (n-C8:0CoA) <-> 3-Oxodecanoyl-CoA + CoA  (cytosol)
   Genes: EcDH1_1315 or EcDH1_4136

33. 3-hydroxyacyl-CoA dehydrogenase (3-oxodecanoyl-CoA) (HACD4), EC 1.1.1.35, 1.1.1.211
   3-Oxodecanoyl-CoA + H+ + NADH <-> (S)-3-Hydroxydecanoyl-CoA + NAD+  (cytosol)
   Genes: EcDH1_4135 or EcDH1_1316

34. 3-hydroxyacyl-CoA dehydrogenase (3-oxodecanoyl-CoA) (HACD4i), EC 1.1.1.35, 1.1.1.211
   (S)-3-Hydroxydecanoyl-CoA + NAD+ -> 3-Oxodecanoyl-CoA + H+ + NADH  (cytosol)
   Genes: EcDH1_4135 or EcDH1_1316

35. Acetyl-CoA C-acyltransferase (decanoyl-CoA) (r) (ACACT5r), EC 2.3.1.9
   Acetyl-CoA + Decanoyl-CoA (n-C10:0CoA) <-> 3-Oxododecanoyl-CoA + CoA  (cytosol)
   Genes: EcDH1_1315 or EcDH1_4136

36. 3-hydroxyacyl-CoA dehydrogenase (3-oxododecanoyl-CoA) (HACD5), EC 1.1.1.35, 1.1.1.211
   3-Oxododecanoyl-CoA + H+ + NADH <-> (S)-3-Hydroxydodecanoyl-CoA + NAD+  (cytosol)
   Genes: EcDH1_4135 or EcDH1_1316

37. 3-hydroxyacyl-CoA dehydrogenase (3-oxododecanoyl-CoA) (HACD5i), EC 1.1.1.35, 1.1.1.211
   (S)-3-Hydroxydodecanoyl-CoA + NAD+ -> 3-Oxododecanoyl-CoA + H+ + NADH  (cytosol)
   Genes: EcDH1_4135 or EcDH1_1316

38. Acetyl-CoA C-acyltransferase (dodecanoyl-CoA) (r) (ACACT6r), EC 2.3.1.9, 2.3.1.16
   Acetyl-CoA + Dodecanoyl-CoA (n-C12:0CoA) <-> 3-Oxotetradecanoyl-CoA + CoA  (cytosol)
   Genes: EcDH1_1315 or EcDH1_4136

39. 3-hydroxyacyl-CoA dehydrogenase (3-oxotetradecanoyl-CoA) (HACD6), EC 1.1.1.35, 1.1.1.211
   3-Oxotetradecanoyl-CoA + H+ + NADH <-> (S)-3-Hydroxytetradecanoyl-CoA + NAD+  (cytosol)
   Genes: EcDH1_4135 or EcDH1_1316

40. 3-hydroxyacyl-CoA dehydrogenase (3-oxotetradecanoyl-CoA) (HACD6i), EC 1.1.1.35, 1.1.1.211
   (S)-3-Hydroxytetradecanoyl-CoA + NAD+ -> 3-Oxotetradecanoyl-CoA + H+ + NADH  (cytosol)
   Genes: EcDH1_4135 or EcDH1_1316

41. Acetyl-CoA C-acyltransferase (tetradecanoyl-CoA) (r) (ACACT7r), EC 2.3.1.9, 2.3.1.16, 2.3.1.155
   Acetyl-CoA + Tetradecanoyl-CoA (n-C14:0CoA) <-> 3-Oxohexadecanoyl-CoA + CoA  (cytosol)
   Genes: EcDH1_1315 or EcDH1_4136

42. 3-hydroxyacyl-CoA dehydrogenase (3-oxohexadecanoyl-CoA) (HACD7), EC 1.1.1.35, 1.1.1.211
   3-Oxohexadecanoyl-CoA + H+ + NADH <-> (S)-3-Hydroxyhexadecanoyl-CoA + NAD+  (cytosol)
   Genes: EcDH1_4135 or EcDH1_1316

43. 3-hydroxyacyl-CoA dehydrogenase (3-oxohexadecanoyl-CoA) (HACD7i), EC 1.1.1.35, 1.1.1.211
   (S)-3-Hydroxyhexadecanoyl-CoA + NAD+ -> 3-Oxohexadecanoyl-CoA + H+ + NADH  (cytosol)
   Genes: EcDH1_4135 or EcDH1_1316

44. Acetyl-CoA acyltransferase (hexadecanoyl-CoA), (r) (ACACT8r)
   3-Oxooctadecanoyl-CoA + CoA <-> Acetyl-CoA + Palmitoyl-CoA (n-C16:0CoA)  (cytosol)
   Genes: EcDH1_1315 or EcDH1_4136

45. Acetyl-CoA carboxylase (ACCOAC), EC 6.4.1.2
   Acetyl-CoA + ATP + Bicarbonate -> ADP + H+ + Malonyl CoA + Phosphate  (cytosol)
   Genes: EcDH1_3418 and EcDH1_1340 and EcDH1_0451 and EcDH1_0450

46. Malonyl-CoA-ACP transacylase (MCOATA), EC 2.3.1.85, 2.3.1.86, 2.3.1.0, 2.3.1.39, 2.3.1.-
   Acyl carrier protein + Malonyl CoA <-> CoA + Malonyl-[acyl-carrier protein]  (cytosol)
   Genes: EcDH1_2553 and EcDH1_2555

47. Beta-ketoacyl-ACP synthase (KAS14), EC 2.3.1.180, 2.3.1.85, 2.3.1.86, 2.3.1.179, 2.3.1.-, 2.3.1.41
   Acetyl-ACP + H+ + Malonyl-[acyl-carrier protein] -> Acyl carrier protein + Acetoacetyl-ACP + CO2  (cytosol)
   Genes: EcDH1_1333 or EcDH1_2552

48. Acetyl-CoA ACP transacylase (ACOATA), EC 2.3.1.180, 2.3.1.85, 2.3.1.86, 2.3.1.179, 2.3.1.-, 2.3.1.38, 2.3.1.41
   Acyl carrier protein + Acetyl-CoA <-> Acetyl-ACP + CoA  (cytosol)
   Genes: EcDH1_2553 and EcDH1_2556

49. Beta-ketoacyl-ACP synthase (2) (KAS15), EC 2.3.1.180
   Acetyl-CoA + H+ + Malonyl-[acyl-carrier protein] -> Acetoacetyl-ACP + CO2 + CoA  (cytosol)
   Genes: EcDH1_2556

50. Malonyl-ACP decarboxylase (MACPD), EC 4.1.1.87
   H+ + Malonyl-[acyl-carrier protein] -> Acetyl-ACP + CO2  (cytosol)
   Genes: EcDH1_1333

51. 3-hydroxyacyl-CoA dehydrogenase (3-oxooctadecanoyl-CoA), peroxisomal (HACD8), EC 1.1.1.35
   3-Oxooctadecanoyl-CoA + H+ + NADH <-> (S)-3-Hydroxyoctadecanoyl-CoA + NAD+  (cytosol)
   Genes: EcDH1_4135 or EcDH1_1316

52. 3-hydroxyacyl-CoA dehydrogenase (3-oxooctadecanoyl-CoA) (HACD8i), EC 1.1.1.35
   (S)-3-Hydroxyoctadecanoyl-CoA + NAD+ -> 3-Oxooctadecanoyl-CoA + H+ + NADH  (cytosol)
   Genes: EcDH1_4135 or EcDH1_1316

Genes: EcDH1_1434, EcDH1_1315, EcDH1_4136, EcDH1_3418, EcDH1_1340, EcDH1_0451, EcDH1_0450, EcDH1_3386, EcDH1_2553, EcDH1_2556, EcDH1_4135, EcDH1_1316, EcDH1_1333, EcDH1_2552, EcDH1_2555